Pathway figure: Effect of exercise on miRNAs
Paper: Regulatory Role of MicroRNAs in Muscle Atrophy during Exercise Intervention. Shufang Zhang, et al. Int J Mol Sci. 2018 Feb;19(2):405. PMC5855627, F1

Caption: Effect of exercise on miRNAs. (A) A single bout of resistance exercise in men reduces miR-1 expression and does not affect the expression of miR-133a and -206. The miR-1 can promote protein synthesis through the IGF-1/Akt signal pathway. The change in the expression of miR-378 is positively correlated with the improved quality of skeletal muscle due to resistance exercise. Similarly, miR-378 inhibits PGC-1β-mediated mitochondrial metabolic effects by MED13 and CRAT; (B) a single bout of endurance exercise in mice reduces the expression of miR-23a and increases the expression of miR-1, -181 and -107. Endurance training increases the expression of miR-21 and decreases the expression of miR-696, -709 and -720 in mice. ↑ increased; ↓ decreased; → unchanged; ⊥ inhibited. IGF: insulin-like growth factor; Akt: protein kinase B; PGC-1: peroxisome proliferation-activated receptor-γ coactivator-1; MED13: mediator complex subunit 13; CRAT: carnitine acetyltransferase; VEGF: vascular endothelial growth factor.
